MNXR194027: reaction in the MetaNetX namespace

Reaction: H(+) [side 1] + ADP [side 1] + beta-D-galactosyl-(1->4)-alpha-D-galactosyl-(1->3)-N,N'-diacetyl-alpha-D-bacillosaminyl-diphospho-di-trans,octa-cis-undecaprenol [side 2] + phosphate [side 1] = ATP [side 1] + beta-D-galactosyl-(1->4)-alpha-D-galactosyl-(1->3)-N,N'-diacetyl-alpha-D-bacillosaminyl-diphospho-di-trans,octa-cis-undecaprenol [side 1] + H2O [side 1]
Mass and charge balanced. Transport between compartments.
Compounds:
- H(+) (MNXM1; mnx:PROTON), H, charge 1, SMILES [H+]
- ADP (MNXM40333; chebi:456216), C10H12N5O10P2, charge -3, SMILES NC1=NC=NC2=C1N=CN2[C@@H]1O[C@H](COP(=O)([O-])OP(=O)([O-])[O-])[C@@H](O)[C@H]1O
- beta-D-galactosyl-(1->4)-alpha-D-galactosyl-(1->3)-N,N'-diacetyl-alpha-D-bacillosaminyl-diphospho-di-trans,octa-cis-undecaprenol (MNXM97367; metacycM:CPD-14296), C77H126N2O21P2, charge -2, SMILES CC(=O)N[C@H]1[C@@H](OP(=O)([O-])OP(=O)([O-])OC/C=C(/C)CC/C=C(/C)CC/C=C(/C)CC/C=C(/C)CC/C=C(/C)CC/C=C(/C)CC/C=C(/C)CC/C=C(\C)CC/C=C(\C)CC/C=C(\C)CCC=C(C)C)O[C@H](C)[C@@H](NC(C)=O)[C@@H]1O[C@H]1O[C@H](CO)[C@H](O[C@H]2O[C@H](CO)[C@H](O)[C@H](O)[C@H]2O)[C@H](O)[C@H]1O
- phosphate (MNXM9; chebi:43474), HO4P, charge -2, SMILES [H]OP(=O)([O-])[O-]
- ATP (MNXM3; chebi:30616), C10H12N5O13P3, charge -4, SMILES NC1=NC=NC2=C1N=CN2[C@@H]1O[C@H](COP(=O)([O-])OP(=O)([O-])OP(=O)([O-])[O-])[C@@H](O)[C@H]1O
- H2O (WATER; mnx:WATER), H2O, charge 0, SMILES [H]O[H]
EC numbers: 7.5.2

The same reaction in each source database:
- MetaCyc TRANS-RXN-448: ATP [inside] + beta-D-galactosyl-(1->4)-alpha-D-galactosyl-(1->3)-N,N'-diacetyl-alpha-D-bacillosaminyl-diphospho-di-trans,octa-cis-undecaprenol [inside] + H2O [inside] => ADP [inside] + phosphate [inside] + beta-D-galactosyl-(1->4)-alpha-D-galactosyl-(1->3)-N,N'-diacetyl-alpha-D-bacillosaminyl-diphospho-di-trans,octa-cis-undecaprenol [outside] + H+ [inside]
